UMP biosynthesis via de novo pathway in Pediococcus pentosaceus (strain ATCC 25745 / CCUG 21536 / LMG 10740 / 183-1w)

Class: Pyrimidine metabolism

Member: Putative dihydroorotate dehydrogenase A (fumarate), gene pyrD (PEPE_0317), UniProt Q03HA9, EC 1.3.98.1
  (S)-dihydroorotate + fumarate = orotate + succinate [RHEA:30059]
  Cofactors: FMN
  Location: Cytoplasm

Sub-pathway: (S)-dihydroorotate from bicarbonate
Step 1 of 3: Carbamoyl phosphate synthase large chain, gene carB (PEPE_0316), UniProt Q03HB0, EC 6.3.4.16, 6.3.5.5
  hydrogencarbonate + L-glutamine + 2 ATP + H2O = carbamoyl phosphate + L-glutamate + 2 ADP + phosphate + 2 H(+) [RHEA:18633]
  hydrogencarbonate + NH4(+) + 2 ATP = carbamoyl phosphate + 2 ADP + phosphate + 2 H(+) [RHEA:18029]
  Cofactors: Mg(2+), Mn(2+)
  Evidence for the pathway: by sequence model
Step 2 of 3: Aspartate carbamoyltransferase catalytic subunit, gene pyrB (PEPE_0313), UniProt Q03HB3, EC 2.1.3.2
  carbamoyl phosphate + L-aspartate = N-carbamoyl-L-aspartate + phosphate + H(+) [RHEA:20013]
  Function: Catalyzes the condensation of carbamoyl phosphate and aspartate to form carbamoyl aspartate and inorganic phosphate, the committed step in the de novo pyrimidine nucleotide biosynthesis pathway.
  Evidence for the pathway: by sequence model
Step 3 of 3: Dihydroorotase, gene pyrC (PEPE_0314), UniProt Q03HB2, EC 3.5.2.3
  (S)-dihydroorotate + H2O = N-carbamoyl-L-aspartate + H(+) [RHEA:24296]
  Cofactors: Zn(2+)
  Evidence for the pathway: by sequence model
